compound 18 [PMID: 21927650]
Type: synthetic organic

Targets:
1. mGlu5 receptor [Grm5] (allosteric modulator, negative; pKi 6.3; rat; PMID 21927650)
2. mGlu5 receptor [GRM5] (allosteric modulator, negative; pIC50 7.2; human; PMID 21927650)